TRAIL signalling
Organism: Mus musculus
Source: CellChatDB v2

Ligand -> receptor pairs (+ joins subunits):
- Tnfsf10 -> Tnfrsf10b (secreted signaling; KEGG: mmu04060)

Ligand-side genes: Tnfsf10 (Tumor necrosis factor ligand superfamily member 10)
Receptor genes: Tnfrsf10b (Tumor necrosis factor receptor superfamily member 10B)